Organism: Homo sapiens
General function: Involved in acetyltransferase activity
Domains: Acetyltransf_2 (PF00797)

Associated metabolites:
3-Aminosalicylic acid

Gene Ontology:
Function: acyltransferase activity; acetyltransferase activity; transferase activity, transferring acyl groups other than amino-acyl groups; transferase activity, transferring acyl groups; transferase activity; catalytic activity
Process: metabolic process

Protein: NAT2 (UniProt Q1HRY4, HMDBP11526)